SNORA78 (Homo sapiens): relations recorded in Comparative Toxicogenomics Database

SNORA78 is affected by benzo[a]pyrene diol epoxide I [PMID 20382639]; sodium arsenite [PMID 25879800].